MNXR166613: reaction in the MetaNetX namespace

Reaction: UDP (MNXM1102128) + H(+) (MNXM1) + alpha-D-Gal-(1->6)-alpha-D-Glc-(1->3)-[L-alpha-D-Hep-(1->7)]-4-O-PO3(2-)-L-alpha-D-Hep-(1->3)-4-O-PO3(2-)-L-alpha-D-Hep-(1->5)-[alpha-Kdo-(2->4)]-alpha-Kdo-(2->6)-lipid A (MNXM3601) = UDP-alpha-D-galactose (MNXM1104754) + alpha-D-Glc-(1->3)-[L-alpha-D-Hep-(1->7)]-4-O-PO3(2-)-L-alpha-D-Hep-(1->3)-4-O-PO3(2-)-L-alpha-D-Hep-(1->5)-[alpha-Kdo-(2->4)]-alpha-Kdo-(2->6)-lipid A (MNXM3609)
Mass and charge balanced.
Compounds:
- UDP (MNXM1102128; chebi:58223), C9H11N2O12P2, charge -3, SMILES O=C1C=CN([C@@H]2O[C@H](COP(=O)([O-])OP(=O)([O-])[O-])[C@@H](O)[C@H]2O)C(=O)N1
- H(+) (MNXM1; mnx:PROTON), H, charge 1, SMILES [H+]
- alpha-D-Gal-(1->6)-alpha-D-Glc-(1->3)-[L-alpha-D-Hep-(1->7)]-4-O-PO3(2-)-L-alpha-D-Hep-(1->3)-4-O-PO3(2-)-L-alpha-D-Hep-(1->5)-[alpha-Kdo-(2->4)]-alpha-Kdo-(2->6)-lipid A (MNXM3601; chebi:62001), C143H250N2O73P4, charge -10, SMILES CCCCCCCCCCCCCC(=O)O[C@H](CCCCCCCCCCC)CC(=O)O[C@@H]1[C@@H](NC(=O)C[C@@H](CCCCCCCCCCC)OC(=O)CCCCCCCCCCC)[C@H](OC[C@H]2O[C@H](OP(=O)([O-])[O-])[C@H](NC(=O)C[C@H](O)CCCCCCCCCCC)[C@@H](OC(=O)C[C@H](O)CCCCCCCCCCC)[C@@H]2O)O[C@H](CO[C@]2(C(=O)[O-])C[C@@H](O[C@]3(C(=O)[O-])C[C@@H](O)[C@@H](O)[C@@H]([C@H](O)CO)O3)[C@@H](O[C@H]3O[C@H]([C@@H](O)CO)[C@@H](OP(=O)([O-])[O-])[C@H](O[C@H]4O[C@H]([C@@H](O)CO[C@H]5O[C@H]([C@@H](O)CO)[C@@H](O)[C@H](O)[C@@H]5O)[C@@H](OP(=O)([O-])[O-])[C@H](O[C@H]5O[C@H](CO[C@H]6O[C@H](CO)[C@H](O)[C@H](O)[C@H]6O)[C@@H](O)[C@H](O)[C@H]5O)[C@@H]4O)[C@@H]3O)[C@@H]([C@H](O)CO)O2)[C@H]1OP(=O)([O-])[O-]
- UDP-alpha-D-galactose (MNXM1104754; chebi:66914), C15H22N2O17P2, charge -2, SMILES O=C1C=CN([C@@H]2O[C@H](COP(=O)([O-])OP(=O)([O-])O[C@H]3O[C@H](CO)[C@H](O)[C@H](O)[C@H]3O)[C@@H](O)[C@H]2O)C(=O)N1
- alpha-D-Glc-(1->3)-[L-alpha-D-Hep-(1->7)]-4-O-PO3(2-)-L-alpha-D-Hep-(1->3)-4-O-PO3(2-)-L-alpha-D-Hep-(1->5)-[alpha-Kdo-(2->4)]-alpha-Kdo-(2->6)-lipid A (MNXM3609; chebi:62000), C137H240N2O68P4, charge -10, SMILES CCCCCCCCCCCCCC(=O)O[C@H](CCCCCCCCCCC)CC(=O)O[C@@H]1[C@@H](NC(=O)C[C@@H](CCCCCCCCCCC)OC(=O)CCCCCCCCCCC)[C@H](OC[C@H]2O[C@H](OP(=O)([O-])[O-])[C@H](NC(=O)C[C@H](O)CCCCCCCCCCC)[C@@H](OC(=O)C[C@H](O)CCCCCCCCCCC)[C@@H]2O)O[C@H](CO[C@]2(C(=O)[O-])C[C@@H](O[C@]3(C(=O)[O-])C[C@@H](O)[C@@H](O)[C@@H]([C@H](O)CO)O3)[C@@H](O[C@H]3O[C@H]([C@@H](O)CO)[C@@H](OP(=O)([O-])[O-])[C@H](O[C@H]4O[C@H]([C@@H](O)CO[C@H]5O[C@H]([C@@H](O)CO)[C@@H](O)[C@H](O)[C@@H]5O)[C@@H](OP(=O)([O-])[O-])[C@H](O[C@H]5O[C@H](CO)[C@@H](O)[C@H](O)[C@H]5O)[C@@H]4O)[C@@H]3O)[C@@H]([C@H](O)CO)O2)[C@H]1OP(=O)([O-])[O-]

The same reaction in each source database:
- Rhea 29959: alpha-D-Glc-(1->3)-[L-alpha-D-Hep-(1->7)]-4-O-PO3(2-)-L-alpha-D-Hep-(1->3)-4-O-PO3(2-)-L-alpha-D-Hep-(1->5)-[alpha-Kdo-(2->4)]-alpha-Kdo-(2->6)-lipid A + UDP-alpha-D-galactose = alpha-D-Gal-(1->6)-alpha-D-Glc-(1->3)-[L-alpha-D-Hep-(1->7)]-4-O-PO3(2-)-L-alpha-D-Hep-(1->3)-4-O-PO3(2-)-L-alpha-D-Hep-(1->5)-[alpha-Kdo-(2->4)]-alpha-Kdo-(2->6)-lipid A + UDP + H(+)
